Candidate Homo sapiens genes, from OCR of the figure and alias matching: FGFR1, RHOA, CTNNB1, LRP5, LRP6, SMO

Caption: The major signaling pathways involved in phenotypic transitions, including TGF-β/Smad-dependent and Smad-independent signal transduction pathways, Wnt/β-catenin signaling pathway, Integrin/ILK signaling pathway, Notch signaling pathway, Sirt3 signaling pathway, FGFR1 and Hedgehog signaling pathway.
Paper: Cellular phenotypic transitions in diabetic nephropathy: An update. Yiling Cao, et al. Front Pharmacol. 2022;13:1038073. PMC9666367, F2
Pathway figure: Cellular phenotypic transitions in diabetic nephropathy: An update
